# Cardiolipin synthase (CRD1, YDL142C, UniProt Q07560); also called CLS (part 5 of 13)

Organism: Saccharomyces cerevisiae S288C

## Metabolites
CL(12:0/12:0/18:0/26:0); CL(12:0/12:0/18:0/26:1(11Z)); CL(12:0/12:0/18:0/26:1(9Z)); CL(12:0/12:0/18:0/28:0); CL(12:0/12:0/18:0/28:1(11Z)); CL(12:0/12:0/18:0/28:1(9Z)); CL(12:0/12:0/18:0/30:0); CL(12:0/12:0/18:1(11Z)/20:0); CL(12:0/12:0/18:1(11Z)/20:1(11Z)); CL(12:0/12:0/18:1(11Z)/20:1(13Z)); CL(12:0/12:0/18:1(11Z)/22:0); CL(12:0/12:0/18:1(11Z)/22:1(11Z)); CL(12:0/12:0/18:1(11Z)/22:1(9Z)); CL(12:0/12:0/18:1(11Z)/24:0); CL(12:0/12:0/18:1(11Z)/24:1(11Z)); CL(12:0/12:0/18:1(11Z)/24:1(9Z)); CL(12:0/12:0/18:1(11Z)/26:0); CL(12:0/12:0/18:1(11Z)/26:1(11Z)); CL(12:0/12:0/18:1(11Z)/26:1(9Z)); CL(12:0/12:0/18:1(11Z)/28:0); CL(12:0/12:0/18:1(11Z)/28:1(11Z)); CL(12:0/12:0/18:1(11Z)/28:1(9Z)); CL(12:0/12:0/18:1(11Z)/30:0); CL(12:0/12:0/18:1(9Z)/20:0); CL(12:0/12:0/18:1(9Z)/20:1(11Z)); CL(12:0/12:0/18:1(9Z)/20:1(13Z)); CL(12:0/12:0/18:1(9Z)/22:0); CL(12:0/12:0/18:1(9Z)/22:1(11Z)); CL(12:0/12:0/18:1(9Z)/22:1(9Z)); CL(12:0/12:0/18:1(9Z)/24:0); CL(12:0/12:0/18:1(9Z)/24:1(11Z)); CL(12:0/12:0/18:1(9Z)/24:1(9Z)); CL(12:0/12:0/18:1(9Z)/26:0); CL(12:0/12:0/18:1(9Z)/26:1(11Z)); CL(12:0/12:0/18:1(9Z)/26:1(9Z)); CL(12:0/12:0/18:1(9Z)/28:0); CL(12:0/12:0/18:1(9Z)/28:1(11Z)); CL(12:0/12:0/18:1(9Z)/28:1(9Z)); CL(12:0/12:0/18:1(9Z)/30:0); CL(12:0/12:0/20:0/20:1(11Z)); CL(12:0/12:0/20:0/20:1(13Z)); CL(12:0/12:0/20:0/22:0); CL(12:0/12:0/20:0/22:1(11Z)); CL(12:0/12:0/20:0/22:1(9Z)); CL(12:0/12:0/20:0/24:0); CL(12:0/12:0/20:0/24:1(11Z)); CL(12:0/12:0/20:0/24:1(9Z)); CL(12:0/12:0/20:0/26:0); CL(12:0/12:0/20:0/26:1(11Z)); CL(12:0/12:0/20:0/26:1(9Z)); CL(12:0/12:0/20:0/28:0); CL(12:0/12:0/20:0/28:1(11Z)); CL(12:0/12:0/20:0/28:1(9Z)); CL(12:0/12:0/20:1(11Z)/22:0); CL(12:0/12:0/20:1(11Z)/22:1(11Z)); CL(12:0/12:0/20:1(11Z)/22:1(9Z)); CL(12:0/12:0/20:1(11Z)/24:0); CL(12:0/12:0/20:1(11Z)/24:1(11Z)); CL(12:0/12:0/20:1(11Z)/24:1(9Z)); CL(12:0/12:0/20:1(11Z)/26:0); CL(12:0/12:0/20:1(11Z)/26:1(11Z)); CL(12:0/12:0/20:1(11Z)/26:1(9Z)); CL(12:0/12:0/20:1(11Z)/28:0); CL(12:0/12:0/20:1(11Z)/28:1(11Z)); CL(12:0/12:0/20:1(11Z)/28:1(9Z)); CL(12:0/12:0/20:1(13Z)/22:0); CL(12:0/12:0/20:1(13Z)/22:1(11Z)); CL(12:0/12:0/20:1(13Z)/22:1(9Z)); CL(12:0/12:0/20:1(13Z)/24:0); CL(12:0/12:0/20:1(13Z)/24:1(11Z)); CL(12:0/12:0/20:1(13Z)/24:1(9Z)); CL(12:0/12:0/20:1(13Z)/26:0); CL(12:0/12:0/20:1(13Z)/26:1(11Z)); CL(12:0/12:0/20:1(13Z)/26:1(9Z)); CL(12:0/12:0/20:1(13Z)/28:0); CL(12:0/12:0/20:1(13Z)/28:1(11Z)); CL(12:0/12:0/20:1(13Z)/28:1(9Z)); CL(12:0/12:0/22:0/22:1(11Z)); CL(12:0/12:0/22:0/22:1(9Z)); CL(12:0/12:0/22:0/24:0); CL(12:0/12:0/22:0/24:1(11Z)); CL(12:0/12:0/22:0/24:1(9Z)); CL(12:0/12:0/22:0/26:0); CL(12:0/12:0/22:0/26:1(11Z)); CL(12:0/12:0/22:0/26:1(9Z)); CL(12:0/12:0/22:1(11Z)/24:0); CL(12:0/12:0/22:1(11Z)/24:1(11Z)); CL(12:0/12:0/22:1(11Z)/24:1(9Z)); CL(12:0/12:0/22:1(11Z)/26:0); CL(12:0/12:0/22:1(11Z)/26:1(11Z)); CL(12:0/12:0/22:1(11Z)/26:1(9Z)); CL(12:0/12:0/22:1(9Z)/24:0); CL(12:0/12:0/22:1(9Z)/24:1(11Z)); CL(12:0/12:0/22:1(9Z)/24:1(9Z)); CL(12:0/12:0/22:1(9Z)/26:0); CL(12:0/12:0/22:1(9Z)/26:1(11Z)); CL(12:0/12:0/22:1(9Z)/26:1(9Z)); CL(12:0/12:0/23:1(11Z)/25:0); CL(12:0/12:0/23:1(11Z)/25:1(11Z)); CL(12:0/12:0/23:1(11Z)/25:1(9Z)); CL(12:0/12:0/23:1(9Z)/25:0); CL(12:0/12:0/23:1(9Z)/25:1(11Z)); CL(12:0/12:0/23:1(9Z)/25:1(9Z)); CL(12:0/12:0/24:1(11Z)/24:0); CL(12:0/12:0/24:1(9Z)/24:0); CL(12:0/14:0/14:0/18:0); CL(12:0/14:0/14:0/20:0); CL(12:0/14:0/14:0/20:1(11Z)); CL(12:0/14:0/14:0/20:1(13Z)); CL(12:0/14:0/14:0/22:0); CL(12:0/14:0/14:0/22:1(11Z)); CL(12:0/14:0/14:0/22:1(9Z)); CL(12:0/14:0/14:0/24:0); CL(12:0/14:0/14:0/24:1(11Z)); CL(12:0/14:0/14:0/24:1(9Z)); CL(12:0/14:0/14:0/26:0); CL(12:0/14:0/14:0/26:1(11Z)); CL(12:0/14:0/14:0/26:1(9Z)); CL(12:0/14:0/14:0/28:0); CL(12:0/14:0/14:0/28:1(11Z)); CL(12:0/14:0/14:0/28:1(9Z)); CL(12:0/14:0/14:0/30:0); CL(12:0/14:0/14:1(11Z)/20:0); CL(12:0/14:0/14:1(11Z)/20:1(11Z)); CL(12:0/14:0/14:1(11Z)/20:1(13Z)); CL(12:0/14:0/14:1(11Z)/22:0); CL(12:0/14:0/14:1(11Z)/22:1(11Z)); CL(12:0/14:0/14:1(11Z)/22:1(9Z)); CL(12:0/14:0/14:1(11Z)/24:0); CL(12:0/14:0/14:1(11Z)/24:1(11Z)); CL(12:0/14:0/14:1(11Z)/24:1(9Z)); CL(12:0/14:0/14:1(11Z)/26:0); CL(12:0/14:0/14:1(11Z)/26:1(11Z)); CL(12:0/14:0/14:1(11Z)/26:1(9Z)); CL(12:0/14:0/14:1(11Z)/28:0); CL(12:0/14:0/14:1(11Z)/28:1(11Z)); CL(12:0/14:0/14:1(11Z)/28:1(9Z)); CL(12:0/14:0/14:1(11Z)/30:0); CL(12:0/14:0/14:1(9Z)/20:0); CL(12:0/14:0/14:1(9Z)/20:1(11Z)); CL(12:0/14:0/14:1(9Z)/20:1(13Z)); CL(12:0/14:0/14:1(9Z)/22:0); CL(12:0/14:0/14:1(9Z)/22:1(11Z)); CL(12:0/14:0/14:1(9Z)/22:1(9Z)); CL(12:0/14:0/14:1(9Z)/24:0); CL(12:0/14:0/14:1(9Z)/24:1(11Z)); CL(12:0/14:0/14:1(9Z)/24:1(9Z)); CL(12:0/14:0/14:1(9Z)/26:0); CL(12:0/14:0/14:1(9Z)/26:1(11Z)); CL(12:0/14:0/14:1(9Z)/26:1(9Z)); CL(12:0/14:0/14:1(9Z)/28:0); CL(12:0/14:0/14:1(9Z)/28:1(11Z)); CL(12:0/14:0/14:1(9Z)/28:1(9Z)); CL(12:0/14:0/14:1(9Z)/30:0); CL(12:0/14:0/15:0/23:1(11Z)); CL(12:0/14:0/15:0/23:1(9Z)); CL(12:0/14:0/15:0/25:0); CL(12:0/14:0/15:0/25:1(11Z)); CL(12:0/14:0/15:0/25:1(9Z)); CL(12:0/14:0/15:0/27:0); CL(12:0/14:0/15:0/27:1(11Z)); CL(12:0/14:0/15:0/27:1(9Z)); CL(12:0/14:0/15:0/29:0); CL(12:0/14:0/15:1(11Z)/23:1(11Z)); CL(12:0/14:0/15:1(11Z)/23:1(9Z)); CL(12:0/14:0/15:1(11Z)/25:0); CL(12:0/14:0/15:1(11Z)/25:1(11Z)); CL(12:0/14:0/15:1(11Z)/25:1(9Z)); CL(12:0/14:0/15:1(11Z)/27:0); CL(12:0/14:0/15:1(11Z)/27:1(11Z)); CL(12:0/14:0/15:1(11Z)/27:1(9Z)); CL(12:0/14:0/15:1(11Z)/29:0); CL(12:0/14:0/15:1(9Z)/23:1(11Z)); CL(12:0/14:0/15:1(9Z)/23:1(9Z)); CL(12:0/14:0/15:1(9Z)/25:0); CL(12:0/14:0/15:1(9Z)/25:1(11Z)); CL(12:0/14:0/15:1(9Z)/25:1(9Z)); CL(12:0/14:0/15:1(9Z)/27:0); CL(12:0/14:0/15:1(9Z)/27:1(11Z)); CL(12:0/14:0/15:1(9Z)/27:1(9Z)); CL(12:0/14:0/15:1(9Z)/29:0); CL(12:0/14:0/16:0/16:0); CL(12:0/14:0/16:0/18:0); CL(12:0/14:0/16:0/18:1(11Z)); CL(12:0/14:0/16:0/18:1(9Z)); CL(12:0/14:0/16:0/20:0); CL(12:0/14:0/16:0/20:1(11Z)); CL(12:0/14:0/16:0/20:1(13Z)); CL(12:0/14:0/16:0/22:0); CL(12:0/14:0/16:0/22:1(11Z)); CL(12:0/14:0/16:0/22:1(9Z)); CL(12:0/14:0/16:0/24:0); CL(12:0/14:0/16:0/24:1(11Z)); CL(12:0/14:0/16:0/24:1(9Z)); CL(12:0/14:0/16:0/26:0); CL(12:0/14:0/16:0/26:1(11Z)); CL(12:0/14:0/16:0/26:1(9Z)); CL(12:0/14:0/16:0/28:0); CL(12:0/14:0/16:0/28:1(11Z)); CL(12:0/14:0/16:0/28:1(9Z)); CL(12:0/14:0/16:0/30:0); CL(12:0/14:0/16:1(11Z)/18:0); CL(12:0/14:0/16:1(11Z)/18:1(11Z)); CL(12:0/14:0/16:1(11Z)/18:1(9Z)); CL(12:0/14:0/16:1(11Z)/20:0); CL(12:0/14:0/16:1(11Z)/20:1(11Z)); CL(12:0/14:0/16:1(11Z)/20:1(13Z)); CL(12:0/14:0/16:1(11Z)/22:0); CL(12:0/14:0/16:1(11Z)/22:1(11Z)); CL(12:0/14:0/16:1(11Z)/22:1(9Z)); CL(12:0/14:0/16:1(11Z)/24:0); CL(12:0/14:0/16:1(11Z)/24:1(11Z)); CL(12:0/14:0/16:1(11Z)/24:1(9Z)); CL(12:0/14:0/16:1(11Z)/26:0); CL(12:0/14:0/16:1(11Z)/26:1(11Z)); CL(12:0/14:0/16:1(11Z)/26:1(9Z)); CL(12:0/14:0/16:1(11Z)/28:0); CL(12:0/14:0/16:1(11Z)/28:1(11Z)); CL(12:0/14:0/16:1(11Z)/28:1(9Z)); CL(12:0/14:0/16:1(11Z)/30:0); CL(12:0/14:0/16:1(9Z)/18:0); CL(12:0/14:0/16:1(9Z)/18:1(11Z)); CL(12:0/14:0/16:1(9Z)/18:1(9Z)); CL(12:0/14:0/16:1(9Z)/20:0); CL(12:0/14:0/16:1(9Z)/20:1(11Z)); CL(12:0/14:0/16:1(9Z)/20:1(13Z)); CL(12:0/14:0/16:1(9Z)/22:0); CL(12:0/14:0/16:1(9Z)/22:1(11Z)); CL(12:0/14:0/16:1(9Z)/22:1(9Z)); CL(12:0/14:0/16:1(9Z)/24:0); CL(12:0/14:0/16:1(9Z)/24:1(11Z)); CL(12:0/14:0/16:1(9Z)/24:1(9Z)); CL(12:0/14:0/16:1(9Z)/26:0); CL(12:0/14:0/16:1(9Z)/26:1(11Z)); CL(12:0/14:0/16:1(9Z)/26:1(9Z)); CL(12:0/14:0/16:1(9Z)/28:0); CL(12:0/14:0/16:1(9Z)/28:1(11Z)); CL(12:0/14:0/16:1(9Z)/28:1(9Z)); CL(12:0/14:0/16:1(9Z)/30:0); CL(12:0/14:0/18:0/18:0); CL(12:0/14:0/18:0/18:1(11Z)); CL(12:0/14:0/18:0/18:1(9Z)); CL(12:0/14:0/18:0/20:0); CL(12:0/14:0/18:0/20:1(11Z)); CL(12:0/14:0/18:0/20:1(13Z)); CL(12:0/14:0/18:0/22:0); CL(12:0/14:0/18:0/22:1(11Z)); CL(12:0/14:0/18:0/22:1(9Z)); CL(12:0/14:0/18:0/24:0); CL(12:0/14:0/18:0/24:1(11Z)); CL(12:0/14:0/18:0/24:1(9Z)); CL(12:0/14:0/18:0/26:0); CL(12:0/14:0/18:0/26:1(11Z)); CL(12:0/14:0/18:0/26:1(9Z)); CL(12:0/14:0/18:0/28:0); CL(12:0/14:0/18:0/28:1(11Z)); CL(12:0/14:0/18:0/28:1(9Z)); CL(12:0/14:0/18:1(11Z)/18:1(11Z)); CL(12:0/14:0/18:1(11Z)/18:1(9Z)); CL(12:0/14:0/18:1(11Z)/20:0); CL(12:0/14:0/18:1(11Z)/20:1(11Z)); CL(12:0/14:0/18:1(11Z)/20:1(13Z)); CL(12:0/14:0/18:1(11Z)/22:0); CL(12:0/14:0/18:1(11Z)/22:1(11Z)); CL(12:0/14:0/18:1(11Z)/22:1(9Z)); CL(12:0/14:0/18:1(11Z)/24:0); CL(12:0/14:0/18:1(11Z)/24:1(11Z)); CL(12:0/14:0/18:1(11Z)/24:1(9Z)); CL(12:0/14:0/18:1(11Z)/26:0); CL(12:0/14:0/18:1(11Z)/26:1(11Z)); CL(12:0/14:0/18:1(11Z)/26:1(9Z)); CL(12:0/14:0/18:1(11Z)/28:0); CL(12:0/14:0/18:1(11Z)/28:1(11Z)); CL(12:0/14:0/18:1(11Z)/28:1(9Z)); CL(12:0/14:0/18:1(9Z)/18:1(11Z)); CL(12:0/14:0/18:1(9Z)/18:1(9Z)); CL(12:0/14:0/18:1(9Z)/20:0); CL(12:0/14:0/18:1(9Z)/20:1(11Z)); CL(12:0/14:0/18:1(9Z)/20:1(13Z)); CL(12:0/14:0/18:1(9Z)/22:0); CL(12:0/14:0/18:1(9Z)/22:1(11Z)); CL(12:0/14:0/18:1(9Z)/22:1(9Z)); CL(12:0/14:0/18:1(9Z)/24:0); CL(12:0/14:0/18:1(9Z)/24:1(11Z)); CL(12:0/14:0/18:1(9Z)/24:1(9Z)); CL(12:0/14:0/18:1(9Z)/26:0); CL(12:0/14:0/18:1(9Z)/26:1(11Z)); CL(12:0/14:0/18:1(9Z)/26:1(9Z)); CL(12:0/14:0/18:1(9Z)/28:0); CL(12:0/14:0/18:1(9Z)/28:1(11Z)); CL(12:0/14:0/18:1(9Z)/28:1(9Z)); CL(12:0/14:0/20:0/20:0); CL(12:0/14:0/20:0/20:1(11Z)); CL(12:0/14:0/20:0/20:1(13Z)); CL(12:0/14:0/20:0/22:0); CL(12:0/14:0/20:0/22:1(11Z)); CL(12:0/14:0/20:0/22:1(9Z)); CL(12:0/14:0/20:0/24:0); CL(12:0/14:0/20:0/24:1(11Z)); CL(12:0/14:0/20:0/24:1(9Z)); CL(12:0/14:0/20:0/26:0); CL(12:0/14:0/20:0/26:1(11Z)); CL(12:0/14:0/20:0/26:1(9Z)); CL(12:0/14:0/20:1(11Z)/20:1(11Z)); CL(12:0/14:0/20:1(11Z)/20:1(13Z)); CL(12:0/14:0/20:1(11Z)/22:0); CL(12:0/14:0/20:1(11Z)/22:1(11Z)); CL(12:0/14:0/20:1(11Z)/22:1(9Z)); CL(12:0/14:0/20:1(11Z)/24:0); CL(12:0/14:0/20:1(11Z)/24:1(11Z)); CL(12:0/14:0/20:1(11Z)/24:1(9Z)); CL(12:0/14:0/20:1(11Z)/26:0); CL(12:0/14:0/20:1(11Z)/26:1(11Z)); CL(12:0/14:0/20:1(11Z)/26:1(9Z)); CL(12:0/14:0/20:1(13Z)/20:1(11Z)); CL(12:0/14:0/20:1(13Z)/20:1(13Z)); CL(12:0/14:0/20:1(13Z)/22:0); CL(12:0/14:0/20:1(13Z)/22:1(11Z)); CL(12:0/14:0/20:1(13Z)/22:1(9Z)); CL(12:0/14:0/20:1(13Z)/24:0); CL(12:0/14:0/20:1(13Z)/24:1(11Z)); CL(12:0/14:0/20:1(13Z)/24:1(9Z)); CL(12:0/14:0/20:1(13Z)/26:0); CL(12:0/14:0/20:1(13Z)/26:1(11Z)); CL(12:0/14:0/20:1(13Z)/26:1(9Z)); CL(12:0/14:0/22:0/22:0); CL(12:0/14:0/22:0/22:1(11Z)); CL(12:0/14:0/22:0/22:1(9Z)); CL(12:0/14:0/22:0/24:0); CL(12:0/14:0/22:0/24:1(11Z)); CL(12:0/14:0/22:0/24:1(9Z)); CL(12:0/14:0/22:1(11Z)/22:1(11Z)); CL(12:0/14:0/22:1(11Z)/22:1(9Z)); CL(12:0/14:0/22:1(11Z)/24:0); CL(12:0/14:0/22:1(11Z)/24:1(11Z)); CL(12:0/14:0/22:1(11Z)/24:1(9Z)); CL(12:0/14:0/22:1(9Z)/22:1(11Z)); CL(12:0/14:0/22:1(9Z)/22:1(9Z)); CL(12:0/14:0/22:1(9Z)/24:0); CL(12:0/14:0/22:1(9Z)/24:1(11Z)); CL(12:0/14:0/22:1(9Z)/24:1(9Z)); CL(12:0/14:0/23:1(11Z)/23:1(11Z)); CL(12:0/14:0/23:1(11Z)/23:1(9Z)); CL(12:0/14:0/23:1(9Z)/23:1(11Z)); CL(12:0/14:0/23:1(9Z)/23:1(9Z)); CL(12:0/14:1(11Z)/14:1(11Z)/20:0); CL(12:0/14:1(11Z)/14:1(11Z)/20:1(11Z)); CL(12:0/14:1(11Z)/14:1(11Z)/20:1(13Z)); CL(12:0/14:1(11Z)/14:1(11Z)/22:0); CL(12:0/14:1(11Z)/14:1(11Z)/22:1(11Z)); CL(12:0/14:1(11Z)/14:1(11Z)/22:1(9Z)); CL(12:0/14:1(11Z)/14:1(11Z)/24:0); CL(12:0/14:1(11Z)/14:1(11Z)/24:1(11Z)); CL(12:0/14:1(11Z)/14:1(11Z)/24:1(9Z)); CL(12:0/14:1(11Z)/14:1(11Z)/26:0); CL(12:0/14:1(11Z)/14:1(11Z)/26:1(11Z)); CL(12:0/14:1(11Z)/14:1(11Z)/26:1(9Z)); CL(12:0/14:1(11Z)/14:1(11Z)/28:0); CL(12:0/14:1(11Z)/14:1(11Z)/28:1(11Z)); CL(12:0/14:1(11Z)/14:1(11Z)/28:1(9Z)); CL(12:0/14:1(11Z)/14:1(11Z)/30:0); CL(12:0/14:1(11Z)/14:1(9Z)/20:0); CL(12:0/14:1(11Z)/14:1(9Z)/20:1(11Z)); CL(12:0/14:1(11Z)/14:1(9Z)/20:1(13Z)); CL(12:0/14:1(11Z)/14:1(9Z)/22:0); CL(12:0/14:1(11Z)/14:1(9Z)/22:1(11Z)); CL(12:0/14:1(11Z)/14:1(9Z)/22:1(9Z)); CL(12:0/14:1(11Z)/14:1(9Z)/24:0); CL(12:0/14:1(11Z)/14:1(9Z)/24:1(11Z)); CL(12:0/14:1(11Z)/14:1(9Z)/24:1(9Z)); CL(12:0/14:1(11Z)/14:1(9Z)/26:0); CL(12:0/14:1(11Z)/14:1(9Z)/26:1(11Z)); CL(12:0/14:1(11Z)/14:1(9Z)/26:1(9Z)); CL(12:0/14:1(11Z)/14:1(9Z)/28:0); CL(12:0/14:1(11Z)/14:1(9Z)/28:1(11Z)); CL(12:0/14:1(11Z)/14:1(9Z)/28:1(9Z)); CL(12:0/14:1(11Z)/14:1(9Z)/30:0); CL(12:0/14:1(11Z)/15:0/23:1(11Z)); CL(12:0/14:1(11Z)/15:0/23:1(9Z)); CL(12:0/14:1(11Z)/15:0/25:0); CL(12:0/14:1(11Z)/15:0/25:1(11Z)); CL(12:0/14:1(11Z)/15:0/25:1(9Z)); CL(12:0/14:1(11Z)/15:0/27:0); CL(12:0/14:1(11Z)/15:0/27:1(11Z)); CL(12:0/14:1(11Z)/15:0/27:1(9Z)); CL(12:0/14:1(11Z)/15:0/29:0); CL(12:0/14:1(11Z)/15:1(11Z)/23:1(11Z)); CL(12:0/14:1(11Z)/15:1(11Z)/23:1(9Z)); CL(12:0/14:1(11Z)/15:1(11Z)/25:0); CL(12:0/14:1(11Z)/15:1(11Z)/25:1(11Z)); CL(12:0/14:1(11Z)/15:1(11Z)/25:1(9Z)); CL(12:0/14:1(11Z)/15:1(11Z)/27:0); CL(12:0/14:1(11Z)/15:1(11Z)/27:1(11Z)); CL(12:0/14:1(11Z)/15:1(11Z)/27:1(9Z)); CL(12:0/14:1(11Z)/15:1(11Z)/29:0); CL(12:0/14:1(11Z)/15:1(9Z)/23:1(11Z)); CL(12:0/14:1(11Z)/15:1(9Z)/23:1(9Z)); CL(12:0/14:1(11Z)/15:1(9Z)/25:0); CL(12:0/14:1(11Z)/15:1(9Z)/25:1(11Z)); CL(12:0/14:1(11Z)/15:1(9Z)/25:1(9Z)); CL(12:0/14:1(11Z)/15:1(9Z)/27:0); CL(12:0/14:1(11Z)/15:1(9Z)/27:1(11Z)); CL(12:0/14:1(11Z)/15:1(9Z)/27:1(9Z)); CL(12:0/14:1(11Z)/15:1(9Z)/29:0); CL(12:0/14:1(11Z)/16:0/18:0); CL(12:0/14:1(11Z)/16:0/18:1(11Z)); CL(12:0/14:1(11Z)/16:0/18:1(9Z)); CL(12:0/14:1(11Z)/16:0/20:0); CL(12:0/14:1(11Z)/16:0/20:1(11Z)); CL(12:0/14:1(11Z)/16:0/20:1(13Z)); CL(12:0/14:1(11Z)/16:0/22:0); CL(12:0/14:1(11Z)/16:0/22:1(11Z)); CL(12:0/14:1(11Z)/16:0/22:1(9Z)); CL(12:0/14:1(11Z)/16:0/24:0); CL(12:0/14:1(11Z)/16:0/24:1(11Z)); CL(12:0/14:1(11Z)/16:0/24:1(9Z)); CL(12:0/14:1(11Z)/16:0/26:0); CL(12:0/14:1(11Z)/16:0/26:1(11Z)); CL(12:0/14:1(11Z)/16:0/26:1(9Z)); CL(12:0/14:1(11Z)/16:0/28:0); CL(12:0/14:1(11Z)/16:0/28:1(11Z)); CL(12:0/14:1(11Z)/16:0/28:1(9Z)); CL(12:0/14:1(11Z)/16:0/30:0); CL(12:0/14:1(11Z)/16:1(11Z)/18:0); CL(12:0/14:1(11Z)/16:1(11Z)/18:1(11Z)); CL(12:0/14:1(11Z)/16:1(11Z)/18:1(9Z)); CL(12:0/14:1(11Z)/16:1(11Z)/20:0); CL(12:0/14:1(11Z)/16:1(11Z)/20:1(11Z)); CL(12:0/14:1(11Z)/16:1(11Z)/20:1(13Z)); CL(12:0/14:1(11Z)/16:1(11Z)/22:0); CL(12:0/14:1(11Z)/16:1(11Z)/22:1(11Z)); CL(12:0/14:1(11Z)/16:1(11Z)/22:1(9Z)); CL(12:0/14:1(11Z)/16:1(11Z)/24:0); CL(12:0/14:1(11Z)/16:1(11Z)/24:1(11Z)); CL(12:0/14:1(11Z)/16:1(11Z)/24:1(9Z)); CL(12:0/14:1(11Z)/16:1(11Z)/26:0); CL(12:0/14:1(11Z)/16:1(11Z)/26:1(11Z)); CL(12:0/14:1(11Z)/16:1(11Z)/26:1(9Z)); CL(12:0/14:1(11Z)/16:1(11Z)/28:0); CL(12:0/14:1(11Z)/16:1(11Z)/28:1(11Z)); CL(12:0/14:1(11Z)/16:1(11Z)/28:1(9Z)); CL(12:0/14:1(11Z)/16:1(11Z)/30:0); CL(12:0/14:1(11Z)/16:1(9Z)/18:0); CL(12:0/14:1(11Z)/16:1(9Z)/18:1(11Z)); CL(12:0/14:1(11Z)/16:1(9Z)/18:1(9Z)); CL(12:0/14:1(11Z)/16:1(9Z)/20:0); CL(12:0/14:1(11Z)/16:1(9Z)/20:1(11Z)); CL(12:0/14:1(11Z)/16:1(9Z)/20:1(13Z)); CL(12:0/14:1(11Z)/16:1(9Z)/22:0); CL(12:0/14:1(11Z)/16:1(9Z)/22:1(11Z)); CL(12:0/14:1(11Z)/16:1(9Z)/22:1(9Z)); CL(12:0/14:1(11Z)/16:1(9Z)/24:0); CL(12:0/14:1(11Z)/16:1(9Z)/24:1(11Z)); CL(12:0/14:1(11Z)/16:1(9Z)/24:1(9Z)); CL(12:0/14:1(11Z)/16:1(9Z)/26:0); CL(12:0/14:1(11Z)/16:1(9Z)/26:1(11Z)); CL(12:0/14:1(11Z)/16:1(9Z)/26:1(9Z)); CL(12:0/14:1(11Z)/16:1(9Z)/28:0); CL(12:0/14:1(11Z)/16:1(9Z)/28:1(11Z)); CL(12:0/14:1(11Z)/16:1(9Z)/28:1(9Z)); CL(12:0/14:1(11Z)/16:1(9Z)/30:0); CL(12:0/14:1(11Z)/18:0/18:0); CL(12:0/14:1(11Z)/18:0/18:1(11Z)); CL(12:0/14:1(11Z)/18:0/18:1(9Z)); CL(12:0/14:1(11Z)/18:0/20:0); CL(12:0/14:1(11Z)/18:0/20:1(11Z)); CL(12:0/14:1(11Z)/18:0/20:1(13Z)); CL(12:0/14:1(11Z)/18:0/22:0); CL(12:0/14:1(11Z)/18:0/22:1(11Z)); CL(12:0/14:1(11Z)/18:0/22:1(9Z)); CL(12:0/14:1(11Z)/18:0/24:0); CL(12:0/14:1(11Z)/18:0/24:1(11Z)); CL(12:0/14:1(11Z)/18:0/24:1(9Z)); CL(12:0/14:1(11Z)/18:0/26:0); CL(12:0/14:1(11Z)/18:0/26:1(11Z)); CL(12:0/14:1(11Z)/18:0/26:1(9Z)); CL(12:0/14:1(11Z)/18:0/28:0); CL(12:0/14:1(11Z)/18:0/28:1(11Z)); CL(12:0/14:1(11Z)/18:0/28:1(9Z)); CL(12:0/14:1(11Z)/18:1(11Z)/18:1(11Z)); CL(12:0/14:1(11Z)/18:1(11Z)/18:1(9Z)); CL(12:0/14:1(11Z)/18:1(11Z)/20:0); CL(12:0/14:1(11Z)/18:1(11Z)/20:1(11Z)); CL(12:0/14:1(11Z)/18:1(11Z)/20:1(13Z)); CL(12:0/14:1(11Z)/18:1(11Z)/22:0); CL(12:0/14:1(11Z)/18:1(11Z)/22:1(11Z)); CL(12:0/14:1(11Z)/18:1(11Z)/22:1(9Z)); CL(12:0/14:1(11Z)/18:1(11Z)/24:0); CL(12:0/14:1(11Z)/18:1(11Z)/24:1(11Z)); CL(12:0/14:1(11Z)/18:1(11Z)/24:1(9Z)); CL(12:0/14:1(11Z)/18:1(11Z)/26:0); CL(12:0/14:1(11Z)/18:1(11Z)/26:1(11Z)); CL(12:0/14:1(11Z)/18:1(11Z)/26:1(9Z)); CL(12:0/14:1(11Z)/18:1(11Z)/28:0); CL(12:0/14:1(11Z)/18:1(11Z)/28:1(11Z)); CL(12:0/14:1(11Z)/18:1(11Z)/28:1(9Z)); CL(12:0/14:1(11Z)/18:1(9Z)/18:1(11Z)); CL(12:0/14:1(11Z)/18:1(9Z)/18:1(9Z)); CL(12:0/14:1(11Z)/18:1(9Z)/20:0); CL(12:0/14:1(11Z)/18:1(9Z)/20:1(11Z)); CL(12:0/14:1(11Z)/18:1(9Z)/20:1(13Z)); CL(12:0/14:1(11Z)/18:1(9Z)/22:0); CL(12:0/14:1(11Z)/18:1(9Z)/22:1(11Z)); CL(12:0/14:1(11Z)/18:1(9Z)/22:1(9Z)); CL(12:0/14:1(11Z)/18:1(9Z)/24:0); CL(12:0/14:1(11Z)/18:1(9Z)/24:1(11Z)); CL(12:0/14:1(11Z)/18:1(9Z)/24:1(9Z)); CL(12:0/14:1(11Z)/18:1(9Z)/26:0); CL(12:0/14:1(11Z)/18:1(9Z)/26:1(11Z)); CL(12:0/14:1(11Z)/18:1(9Z)/26:1(9Z)); CL(12:0/14:1(11Z)/18:1(9Z)/28:0); CL(12:0/14:1(11Z)/18:1(9Z)/28:1(11Z)); CL(12:0/14:1(11Z)/18:1(9Z)/28:1(9Z)); CL(12:0/14:1(11Z)/20:0/20:0); CL(12:0/14:1(11Z)/20:0/20:1(11Z)); CL(12:0/14:1(11Z)/20:0/20:1(13Z)); CL(12:0/14:1(11Z)/20:0/22:0); CL(12:0/14:1(11Z)/20:0/22:1(11Z)); CL(12:0/14:1(11Z)/20:0/22:1(9Z)); CL(12:0/14:1(11Z)/20:0/24:0); CL(12:0/14:1(11Z)/20:0/24:1(11Z)); CL(12:0/14:1(11Z)/20:0/24:1(9Z)); CL(12:0/14:1(11Z)/20:0/26:0); CL(12:0/14:1(11Z)/20:0/26:1(11Z)); CL(12:0/14:1(11Z)/20:0/26:1(9Z)); CL(12:0/14:1(11Z)/20:1(11Z)/20:1(11Z)); CL(12:0/14:1(11Z)/20:1(11Z)/20:1(13Z)); CL(12:0/14:1(11Z)/20:1(11Z)/22:0); CL(12:0/14:1(11Z)/20:1(11Z)/22:1(11Z)); CL(12:0/14:1(11Z)/20:1(11Z)/22:1(9Z)); CL(12:0/14:1(11Z)/20:1(11Z)/24:0); CL(12:0/14:1(11Z)/20:1(11Z)/24:1(11Z)); CL(12:0/14:1(11Z)/20:1(11Z)/24:1(9Z)); CL(12:0/14:1(11Z)/20:1(11Z)/26:0); CL(12:0/14:1(11Z)/20:1(11Z)/26:1(11Z)); CL(12:0/14:1(11Z)/20:1(11Z)/26:1(9Z)); CL(12:0/14:1(11Z)/20:1(13Z)/20:1(11Z)); CL(12:0/14:1(11Z)/20:1(13Z)/20:1(13Z)); CL(12:0/14:1(11Z)/20:1(13Z)/22:0); CL(12:0/14:1(11Z)/20:1(13Z)/22:1(11Z)); CL(12:0/14:1(11Z)/20:1(13Z)/22:1(9Z)); CL(12:0/14:1(11Z)/20:1(13Z)/24:0); CL(12:0/14:1(11Z)/20:1(13Z)/24:1(11Z)); CL(12:0/14:1(11Z)/20:1(13Z)/24:1(9Z)); CL(12:0/14:1(11Z)/20:1(13Z)/26:0); CL(12:0/14:1(11Z)/20:1(13Z)/26:1(11Z)); CL(12:0/14:1(11Z)/20:1(13Z)/26:1(9Z)); CL(12:0/14:1(11Z)/22:0/22:0); CL(12:0/14:1(11Z)/22:0/22:1(11Z)); CL(12:0/14:1(11Z)/22:0/22:1(9Z)); CL(12:0/14:1(11Z)/22:0/24:0); CL(12:0/14:1(11Z)/22:0/24:1(11Z)); CL(12:0/14:1(11Z)/22:0/24:1(9Z)); CL(12:0/14:1(11Z)/22:1(11Z)/22:1(11Z)); CL(12:0/14:1(11Z)/22:1(11Z)/22:1(9Z)); CL(12:0/14:1(11Z)/22:1(11Z)/24:0); CL(12:0/14:1(11Z)/22:1(11Z)/24:1(11Z)); CL(12:0/14:1(11Z)/22:1(11Z)/24:1(9Z)); CL(12:0/14:1(11Z)/22:1(9Z)/22:1(11Z)); CL(12:0/14:1(11Z)/22:1(9Z)/22:1(9Z)); CL(12:0/14:1(11Z)/22:1(9Z)/24:0); CL(12:0/14:1(11Z)/22:1(9Z)/24:1(11Z)); CL(12:0/14:1(11Z)/22:1(9Z)/24:1(9Z)); CL(12:0/14:1(11Z)/23:1(11Z)/23:1(11Z)); CL(12:0/14:1(11Z)/23:1(11Z)/23:1(9Z)); CL(12:0/14:1(11Z)/23:1(9Z)/23:1(11Z)); CL(12:0/14:1(11Z)/23:1(9Z)/23:1(9Z)); CL(12:0/14:1(9Z)/14:1(11Z)/20:0); CL(12:0/14:1(9Z)/14:1(11Z)/20:1(11Z)); CL(12:0/14:1(9Z)/14:1(11Z)/20:1(13Z)); CL(12:0/14:1(9Z)/14:1(11Z)/22:0); CL(12:0/14:1(9Z)/14:1(11Z)/22:1(11Z)); CL(12:0/14:1(9Z)/14:1(11Z)/22:1(9Z)); CL(12:0/14:1(9Z)/14:1(11Z)/24:0); CL(12:0/14:1(9Z)/14:1(11Z)/24:1(11Z)); CL(12:0/14:1(9Z)/14:1(11Z)/24:1(9Z)); CL(12:0/14:1(9Z)/14:1(11Z)/26:0); CL(12:0/14:1(9Z)/14:1(11Z)/26:1(11Z)); CL(12:0/14:1(9Z)/14:1(11Z)/26:1(9Z)); CL(12:0/14:1(9Z)/14:1(11Z)/28:0); CL(12:0/14:1(9Z)/14:1(11Z)/28:1(11Z)); CL(12:0/14:1(9Z)/14:1(11Z)/28:1(9Z)); CL(12:0/14:1(9Z)/14:1(11Z)/30:0); CL(12:0/14:1(9Z)/14:1(9Z)/20:0); CL(12:0/14:1(9Z)/14:1(9Z)/20:1(11Z)); CL(12:0/14:1(9Z)/14:1(9Z)/20:1(13Z)); CL(12:0/14:1(9Z)/14:1(9Z)/22:0); CL(12:0/14:1(9Z)/14:1(9Z)/22:1(11Z)); CL(12:0/14:1(9Z)/14:1(9Z)/22:1(9Z)); CL(12:0/14:1(9Z)/14:1(9Z)/24:0); CL(12:0/14:1(9Z)/14:1(9Z)/24:1(11Z)); CL(12:0/14:1(9Z)/14:1(9Z)/24:1(9Z)); CL(12:0/14:1(9Z)/14:1(9Z)/26:0); CL(12:0/14:1(9Z)/14:1(9Z)/26:1(11Z)); CL(12:0/14:1(9Z)/14:1(9Z)/26:1(9Z)); CL(12:0/14:1(9Z)/14:1(9Z)/28:0); CL(12:0/14:1(9Z)/14:1(9Z)/28:1(11Z)); CL(12:0/14:1(9Z)/14:1(9Z)/28:1(9Z)); CL(12:0/14:1(9Z)/14:1(9Z)/30:0); CL(12:0/14:1(9Z)/15:0/23:1(11Z)); CL(12:0/14:1(9Z)/15:0/23:1(9Z)); CL(12:0/14:1(9Z)/15:0/25:0); CL(12:0/14:1(9Z)/15:0/25:1(11Z)); CL(12:0/14:1(9Z)/15:0/25:1(9Z)); CL(12:0/14:1(9Z)/15:0/27:0); CL(12:0/14:1(9Z)/15:0/27:1(11Z)); CL(12:0/14:1(9Z)/15:0/27:1(9Z)); CL(12:0/14:1(9Z)/15:0/29:0); CL(12:0/14:1(9Z)/15:1(11Z)/23:1(11Z)); CL(12:0/14:1(9Z)/15:1(11Z)/23:1(9Z)); CL(12:0/14:1(9Z)/15:1(11Z)/25:0); CL(12:0/14:1(9Z)/15:1(11Z)/25:1(11Z)); CL(12:0/14:1(9Z)/15:1(11Z)/25:1(9Z)); CL(12:0/14:1(9Z)/15:1(11Z)/27:0); CL(12:0/14:1(9Z)/15:1(11Z)/27:1(11Z)); CL(12:0/14:1(9Z)/15:1(11Z)/27:1(9Z)); CL(12:0/14:1(9Z)/15:1(11Z)/29:0); CL(12:0/14:1(9Z)/15:1(9Z)/23:1(11Z)); CL(12:0/14:1(9Z)/15:1(9Z)/23:1(9Z)); CL(12:0/14:1(9Z)/15:1(9Z)/25:0); CL(12:0/14:1(9Z)/15:1(9Z)/25:1(11Z)); CL(12:0/14:1(9Z)/15:1(9Z)/25:1(9Z)); CL(12:0/14:1(9Z)/15:1(9Z)/27:0); CL(12:0/14:1(9Z)/15:1(9Z)/27:1(11Z)); CL(12:0/14:1(9Z)/15:1(9Z)/27:1(9Z)); CL(12:0/14:1(9Z)/15:1(9Z)/29:0); CL(12:0/14:1(9Z)/16:0/18:0); CL(12:0/14:1(9Z)/16:0/18:1(11Z)); CL(12:0/14:1(9Z)/16:0/18:1(9Z)); CL(12:0/14:1(9Z)/16:0/20:0); CL(12:0/14:1(9Z)/16:0/20:1(11Z)); CL(12:0/14:1(9Z)/16:0/20:1(13Z)); CL(12:0/14:1(9Z)/16:0/22:0); CL(12:0/14:1(9Z)/16:0/22:1(11Z)); CL(12:0/14:1(9Z)/16:0/22:1(9Z)); CL(12:0/14:1(9Z)/16:0/24:0); CL(12:0/14:1(9Z)/16:0/24:1(11Z)); CL(12:0/14:1(9Z)/16:0/24:1(9Z)); CL(12:0/14:1(9Z)/16:0/26:0); CL(12:0/14:1(9Z)/16:0/26:1(11Z)); CL(12:0/14:1(9Z)/16:0/26:1(9Z)); CL(12:0/14:1(9Z)/16:0/28:0); CL(12:0/14:1(9Z)/16:0/28:1(11Z)); CL(12:0/14:1(9Z)/16:0/28:1(9Z)); CL(12:0/14:1(9Z)/16:0/30:0); CL(12:0/14:1(9Z)/16:1(11Z)/18:0); CL(12:0/14:1(9Z)/16:1(11Z)/18:1(11Z)); CL(12:0/14:1(9Z)/16:1(11Z)/18:1(9Z)); CL(12:0/14:1(9Z)/16:1(11Z)/20:0); CL(12:0/14:1(9Z)/16:1(11Z)/20:1(11Z)); CL(12:0/14:1(9Z)/16:1(11Z)/20:1(13Z)); CL(12:0/14:1(9Z)/16:1(11Z)/22:0); CL(12:0/14:1(9Z)/16:1(11Z)/22:1(11Z)); CL(12:0/14:1(9Z)/16:1(11Z)/22:1(9Z)); CL(12:0/14:1(9Z)/16:1(11Z)/24:0); CL(12:0/14:1(9Z)/16:1(11Z)/24:1(11Z)); CL(12:0/14:1(9Z)/16:1(11Z)/24:1(9Z)); CL(12:0/14:1(9Z)/16:1(11Z)/26:0); CL(12:0/14:1(9Z)/16:1(11Z)/26:1(11Z)); CL(12:0/14:1(9Z)/16:1(11Z)/26:1(9Z)); CL(12:0/14:1(9Z)/16:1(11Z)/28:0); CL(12:0/14:1(9Z)/16:1(11Z)/28:1(11Z)); CL(12:0/14:1(9Z)/16:1(11Z)/28:1(9Z)); CL(12:0/14:1(9Z)/16:1(11Z)/30:0); CL(12:0/14:1(9Z)/16:1(9Z)/18:0); CL(12:0/14:1(9Z)/16:1(9Z)/18:1(11Z)); CL(12:0/14:1(9Z)/16:1(9Z)/18:1(9Z)); CL(12:0/14:1(9Z)/16:1(9Z)/20:0); CL(12:0/14:1(9Z)/16:1(9Z)/20:1(11Z)); CL(12:0/14:1(9Z)/16:1(9Z)/20:1(13Z)); CL(12:0/14:1(9Z)/16:1(9Z)/22:0); CL(12:0/14:1(9Z)/16:1(9Z)/22:1(11Z)); CL(12:0/14:1(9Z)/16:1(9Z)/22:1(9Z)); CL(12:0/14:1(9Z)/16:1(9Z)/24:0); CL(12:0/14:1(9Z)/16:1(9Z)/24:1(11Z)); CL(12:0/14:1(9Z)/16:1(9Z)/24:1(9Z)); CL(12:0/14:1(9Z)/16:1(9Z)/26:0); CL(12:0/14:1(9Z)/16:1(9Z)/26:1(11Z)); CL(12:0/14:1(9Z)/16:1(9Z)/26:1(9Z)); CL(12:0/14:1(9Z)/16:1(9Z)/28:0)